RHEA:85455: iso-mithramycin = mithramycin

Left side:
- iso-mithramycin: CHEBI:234324; formula C52H76O24, charge 0; SMILES CO[C@H](C(=O)[C@@H](O)[C@@H](C)O)[C@@H]1Cc2cc3cc(O[C@H]4C[C@@H](O[C@H]5C[C@@H](O)[C@H](O)[C@@H](C)O5)[C@H](O)[C@@H](C)O4)c(C)c(O)c3c(O)c2C(=O)[C@@H]1O[C@H]1C[C@@H](O[C@H]2C[C@@H](O[C@H]3C[C@](C)(O)[C@H](O)[C@@H](C)O3)[C@@H](O)[C@@H](C)O2)[C@H](O)[C@@H](C)O1
Right side:
- mithramycin: CHEBI:31856; formula C52H76O24, charge 0; SMILES CO[C@H](C(=O)[C@@H](O)[C@@H](C)O)[C@@H]1Cc2cc3cc(O[C@H]4C[C@@H](O[C@H]5C[C@@H](O)[C@H](O)[C@@H](C)O5)[C@H](O)[C@@H](C)O4)c(C)c(O)c3c(O)c2C(=O)[C@H]1O[C@H]1C[C@@H](O[C@H]2C[C@@H](O[C@H]3C[C@](C)(O)[C@H](O)[C@@H](C)O3)[C@@H](O)[C@@H](C)O2)[C@H](O)[C@@H](C)O1
Reaction SMILES (left to right): [H][C@@]1([C@H](OC)C(=O)[C@@H](O)[C@@H](C)O)CC2=C(C(=O)[C@@H]1O[C@H]1C[C@@H](O[C@H]3C[C@@H](O[C@H]4C[C@](C)(O)[C@H](O)[C@@H](C)O4)[C@@H](O)[C@@H](C)O3)[C@H](O)[C@@H](C)O1)/C(O)=C1/C(O)=C(C)C(O[C@H]3C[C@@H](O[C@H]4C[C@@H](O)[C@H](O)[C@@H](C)O4)[C@H](O)[C@@H](C)O3)=C/C1=C/2>>[H][C@@]1([C@H](OC)C(=O)[C@@H](O)[C@@H](C)O)CC2=C(C(=O)[C@H]1O[C@H]1C[C@@H](O[C@H]3C[C@@H](O[C@H]4C[C@](C)(O)[C@H](O)[C@@H](C)O4)[C@@H](O)[C@@H](C)O3)[C@H](O)[C@@H](C)O1)/C(O)=C1/C(O)=C(C)C(O[C@H]3C[C@@H](O[C@H]4C[C@@H](O)[C@H](O)[C@@H](C)O4)[C@H](O)[C@@H](C)O3)=C/C1=C/2
Status: approved, chemically balanced.
Comment: The reaction can occur spontaneously.

Literature: PMID:31702856
